L-tryptophan biosynthesis in Brucella anthropi (strain ATCC 49188 / DSM 6882 / CCUG 24695 / JCM 21032 / LMG 3331 / NBRC 15819 / NCTC 12168 / Alc 37) (Ochrobactrum anthropi)

Class: Amino-acid biosynthesis

Sub-pathway: L-tryptophan from chorismate
Step 2 of 5: Anthranilate phosphoribosyltransferase, gene trpD (Oant_2049), UniProt A6X0L1, EC 2.4.2.18
  N-(5-phospho-beta-D-ribosyl)anthranilate + diphosphate = 5-phospho-alpha-D-ribose 1-diphosphate + anthranilate [RHEA:11768]
  Cofactors: Mg(2+)
  Evidence for the pathway: by sequence model
Step 4 of 5: Indole-3-glycerol phosphate synthase, gene trpC (Oant_2048), UniProt A6X0L0, EC 4.1.1.48
  1-(2-carboxyphenylamino)-1-deoxy-D-ribulose 5-phosphate + H(+) = (1S,2R)-1-C-(indol-3-yl)glycerol 3-phosphate + CO2 + H2O [RHEA:23476]
  Evidence for the pathway: by sequence model
Step 5 of 5: Tryptophan synthase alpha chain, gene trpA (Oant_0812), UniProt A6WX30, EC 4.2.1.20
  (1S,2R)-1-C-(indol-3-yl)glycerol 3-phosphate + L-serine = D-glyceraldehyde 3-phosphate + L-tryptophan + H2O [RHEA:10532]
  Function: The alpha subunit is responsible for the aldol cleavage of indoleglycerol phosphate to indole and glyceraldehyde 3-phosphate.
  Evidence for the pathway: by sequence model
Step 5 of 5: Tryptophan synthase beta chain, gene trpB (Oant_0810), UniProt A6WX28, EC 4.2.1.20
  (1S,2R)-1-C-(indol-3-yl)glycerol 3-phosphate + L-serine = D-glyceraldehyde 3-phosphate + L-tryptophan + H2O [RHEA:10532]
  Cofactors: pyridoxal 5'-phosphate
  Evidence for the pathway: by sequence model
